Gene cluster studied by experiment.
Organism: Lactobacillus rhamnosus
Genome: MSTC01000055.1, 620-3443
Loci: BVG98_07735-BVG98_07740
Evidence: RNA-Seq, differential gene expression
PMID: 30332787

Genes in order:

BVG98_07735, 1-1881 (+): CAZyme, GH2
BVG98_07740, 1865-2824 (+): beta-galactosidase

This is human milk oligosaccharide degradation locus of Lactobacillus rhamnosus (PUL0156).